Aladorian sodium (USAN)
KEGG drug D10305

Properties:
Formula: C12H12NO4S. Na
Exact mass: 289.0385
Mol weight: 289.28

Efficacy:
Antiarrhythmic, Ryanodine receptor modulator

Targets:
RYR

Classification:
Target-based classification of drugs > Ion channels > Voltage-gated ion channels > Ryanodine receptors (RYR) > RYR

Comment:
Treatment of cardiovascular diseases
Chemical structure group: DG02040

Cross-references:
CAS: 1233219-11-8
PubChem: 163312336
